Regulon: YhcF regulon
Species: Clostridium hiranonis DSM 13275
Database: RegPrecise 3
Biological process: Multidrug resistance; Multidrug efflux
Regulator family: GntR/Others
Regulator locus tag: CLOHIR_00206, CLOHIR_00582
Regulog: YhcF - Clostridia-2
Regulator type: Transcription factor
Size: 10 genes in 3 operons
Method: comparative genomics reconstruction; positions are relative to the first gene's start codon

Regulated operons:
- yhcF-yhcG-yhcI. Site: ATTGTATTAACAACTTAATACAAT at -44 (score 6.4). Genes: yhcF (CLOHIR_00206): Transcriptional regulator, GntR family; yhcG (CLOHIR_00207): ABC-type multidrug transport system, ATPase component; yhcI (CLOHIR_00208): ABC-type multidrug transport system, permease component.
- yhcF2-yhcG-yhcI-CLOHIR_00579-yhcI-CLOHIR_00577. Sites: GGTGTACTACCATTATAATACAGT at -242 (score 5.3); TGTGTACTACACAGATAATACGCT at -94 (score 4.8); AGTGTACCACATAAATAGTACACC at -40 (score 5.6). Genes: yhcF2 (CLOHIR_00582): Transcriptional regulator, GntR family; yhcG (CLOHIR_00581): ABC-type multidrug transport system, ATPase component; yhcI (CLOHIR_00580): ABC-type multidrug transport system, permease component; CLOHIR_00579: hypothetical protein; yhcI (CLOHIR_00578): ABC-type multidrug transport system, permease component; CLOHIR_00577: hypothetical protein.
- vanZ. Site: AGTGTACTAGTTGTATAATACACT at -78 (score 6.1). Genes: vanZ (CLOHIR_00601): Teicoplanin resistance protein.
